Compound: 5-(Dihydroxymethyl)furan-2-carboxylate
KEGG compound C20901

[Properties]
- Formula: C6H6O5
- Exact mass: 158.0215
- Mol weight: 158.11

[Reactions]
- 5-Formyl-2-furoate + H2O <=> 5-(Dihydroxymethyl)furan-2-carboxylate (R10856, EC 1.1.3.47)
- 5-(Dihydroxymethyl)furan-2-carboxylate + Oxygen <=> 2,5-Furandicarboxylate + Hydrogen peroxide (R10857, EC 1.1.3.47)

[Cross-references]
- PubChem: 254741364
